liaGFSR
Bacillus subtilis 168, DBTBS 4.1

Genes
Genes Synonyms Direction Genome position Function COG ID
liaG
- 3396873..3397745 COG3595S
liaF
- 3396114..3396839 COG4758S
liaS
- 3395035..3396117 COG4585T
liaR
- 3394422..3395057 COG2197TK

Operon evidence: ND
Reference: Jordan S, et al. (2006)
Comments: TSS of liaG is confirmed

Promoters

Binding factor Regulation Location Absolute position Binding seq.(cis-element) Experimental evidence
SigA Promoter -50:+10 3397756..3397815 CTTCCCTTCCGCACGTATCAATTCGCAAGCTTTTCCTTTATAATAGAATGAATGAGAAGG Jordan S, et al. (2006): Data not shown

Terminator

Terminator sequence Absolute position Position from stop codon Free energy [kcal/mol] Downstream of
CTCGTGAATTAGGCGGCTGCTATTTGTTTGCGCCTTT
           >>>    <<<
3394413..3394422
0..9
-5.2
liaR
